Pigr (MGI:MGI:103080)
GO-CAM causal activity model. Organism: Mus musculus.

Other statements:
- Pigr (part of signaling receptor complex) [sequence orthology: PMID 23382219]